AMP biosynthesis via de novo pathway in Sinorhizobium fredii (strain NBRC 101917 / NGR234)

Class: Purine metabolism

Sub-pathway: AMP from IMP
Step 1 of 2: Adenylosuccinate synthetase, gene purA (NGR_c27680), UniProt C3MI14, EC 6.3.4.4
  IMP + L-aspartate + GTP = N(6)-(1,2-dicarboxyethyl)-AMP + GDP + phosphate + 2 H(+) [RHEA:15753]
  Cofactors: Mg(2+)
  Location: Cytoplasm
  Function: Plays an important role in the de novo pathway of purine nucleotide biosynthesis. Catalyzes the first committed step in the biosynthesis of AMP from IMP.
  Evidence for the pathway: by sequence model
